Drug: Clobenzorex (INN)
KEGG drug D07115

## Properties
  Formula: C16H18ClN
  Exact mass: 259.1128
  Mol weight: 259.77

## Efficacy
  Appetite suppressant

## Interactions
  Drug interaction

## Class
  Gastrointestinal agent
  DG01705  Anoretic
  DG01704  Phenethylamine anorexic

## Classification
  Anatomical Therapeutic Chemical (ATC) classification > A ALIMENTARY TRACT AND METABOLISM > A08 ANTIOBESITY PREPARATIONS, EXCL. DIET PRODUCTS > A08A ANTIOBESITY PREPARATIONS, EXCL. DIET PRODUCTS > A08AA Centrally acting antiobesity products > A08AA08 Clobenzorex
  Drug groups > Gastrointestinal agent > DG01705  Anoretic > DG01704  Phenethylamine anorexic

## Comment
  Amphetamine derivative
  ATC code: A08AA08

## Cross-references
  CAS: 13364-32-4
  PubChem: 51091454
  LigandBox: D07115
  J-GLOBAL: J8.101I
